Target: TRIM56
Organism: Homo sapiens
Identifier: Q9BRZ2
Protein name: E3 ubiquitin-protein ligase TRIM56

Regulation collected from pathway and interaction resources:
1. BIRC6+RPS27A complex activates TRIM56 [SIGNOR; PMID 34199813]
2. BIRC6+UBA52 complex activates TRIM56 [SIGNOR; PMID 34199813]
3. BIRC6+UBB complex activates TRIM56 [SIGNOR; PMID 34199813]
4. BIRC6+UBC complex activates TRIM56 [SIGNOR; PMID 34199813]
5. RPS27A+UBE2A complex activates TRIM56 [SIGNOR; PMID 34199813]
6. RPS27A+UBE2B complex activates TRIM56 [SIGNOR; PMID 34199813]
7. RPS27A+UBE2C complex activates TRIM56 [SIGNOR; PMID 34199813]
8. RPS27A+UBE2D1 complex activates TRIM56 [SIGNOR; PMID 34199813]
9. RPS27A+UBE2D2 complex activates TRIM56 [SIGNOR; PMID 34199813]
10. RPS27A+UBE2D3 complex activates TRIM56 [SIGNOR; PMID 34199813]
11. RPS27A+UBE2D4 complex activates TRIM56 [SIGNOR; PMID 34199813]
12. RPS27A+UBE2E1 complex activates TRIM56 [SIGNOR; PMID 34199813]
13. RPS27A+UBE2E2 complex activates TRIM56 [SIGNOR; PMID 34199813]
14. RPS27A+UBE2E3 complex activates TRIM56 [SIGNOR; PMID 34199813]
15. RPS27A+UBE2G1 complex activates TRIM56 [SIGNOR; PMID 34199813]
16. RPS27A+UBE2G2 complex activates TRIM56 [SIGNOR; PMID 34199813]
17. RPS27A+UBE2H complex activates TRIM56 [SIGNOR; PMID 34199813]
18. RPS27A+UBE2I complex activates TRIM56 [SIGNOR; PMID 34199813]
19. RPS27A+UBE2J1 complex activates TRIM56 [SIGNOR; PMID 34199813]
20. RPS27A+UBE2J2 complex activates TRIM56 [SIGNOR; PMID 34199813]
21. RPS27A+UBE2K complex activates TRIM56 [SIGNOR; PMID 34199813]
22. RPS27A+UBE2L3 complex activates TRIM56 [SIGNOR; PMID 34199813]
23. RPS27A+UBE2L5 complex activates TRIM56 [SIGNOR; PMID 34199813]
24. RPS27A+UBE2L6 complex activates TRIM56 [SIGNOR; PMID 34199813]
25. RPS27A+UBE2M complex activates TRIM56 [SIGNOR; PMID 34199813]
26. RPS27A+UBE2N complex activates TRIM56 [SIGNOR; PMID 34199813]
27. RPS27A+UBE2NL complex activates TRIM56 [SIGNOR; PMID 34199813]
28. RPS27A+UBE2Q1 complex activates TRIM56 [SIGNOR; PMID 34199813]
29. RPS27A+UBE2Q2 complex activates TRIM56 [SIGNOR; PMID 34199813]
30. RPS27A+UBE2R2 complex activates TRIM56 [SIGNOR; PMID 34199813]
31. RPS27A+UBE2S complex activates TRIM56 [SIGNOR; PMID 34199813]
32. RPS27A+UBE2T complex activates TRIM56 [SIGNOR; PMID 34199813]
33. RPS27A+UBE2U complex activates TRIM56 [SIGNOR; PMID 34199813]
34. RPS27A+UBE2V1 complex activates TRIM56 [SIGNOR; PMID 34199813]
35. RPS27A+UBE2V2 complex activates TRIM56 [SIGNOR; PMID 34199813]
36. RPS27A+UBE2W complex activates TRIM56 [SIGNOR; PMID 34199813]
37. RPS27A+UBE2Z complex activates TRIM56 [SIGNOR; PMID 34199813]
38. UBA52+UBE2A complex activates TRIM56 [SIGNOR; PMID 34199813]
39. UBA52+UBE2B complex activates TRIM56 [SIGNOR; PMID 34199813]
40. UBA52+UBE2C complex activates TRIM56 [SIGNOR; PMID 34199813]
41. UBA52+UBE2D1 complex activates TRIM56 [SIGNOR; PMID 34199813]
42. UBA52+UBE2D2 complex activates TRIM56 [SIGNOR; PMID 34199813]
43. UBA52+UBE2D3 complex activates TRIM56 [SIGNOR; PMID 34199813]
44. UBA52+UBE2D4 complex activates TRIM56 [SIGNOR; PMID 34199813]
45. UBA52+UBE2E1 complex activates TRIM56 [SIGNOR; PMID 34199813]
46. UBA52+UBE2E2 complex activates TRIM56 [SIGNOR; PMID 34199813]
47. UBA52+UBE2E3 complex activates TRIM56 [SIGNOR; PMID 34199813]
48. UBA52+UBE2G1 complex activates TRIM56 [SIGNOR; PMID 34199813]
49. UBA52+UBE2G2 complex activates TRIM56 [SIGNOR; PMID 34199813]
50. UBA52+UBE2H complex activates TRIM56 [SIGNOR; PMID 34199813]
51. UBA52+UBE2I complex activates TRIM56 [SIGNOR; PMID 34199813]
52. UBA52+UBE2J1 complex activates TRIM56 [SIGNOR; PMID 34199813]
53. UBA52+UBE2J2 complex activates TRIM56 [SIGNOR; PMID 34199813]
54. UBA52+UBE2K complex activates TRIM56 [SIGNOR; PMID 34199813]
55. UBA52+UBE2L3 complex activates TRIM56 [SIGNOR; PMID 34199813]
56. UBA52+UBE2L5 complex activates TRIM56 [SIGNOR; PMID 34199813]
57. UBA52+UBE2L6 complex activates TRIM56 [SIGNOR; PMID 34199813]
58. UBA52+UBE2M complex activates TRIM56 [SIGNOR; PMID 34199813]
59. UBA52+UBE2N complex activates TRIM56 [SIGNOR; PMID 34199813]
60. UBA52+UBE2NL complex activates TRIM56 [SIGNOR; PMID 34199813]
61. UBA52+UBE2Q1 complex activates TRIM56 [SIGNOR; PMID 34199813]
62. UBA52+UBE2Q2 complex activates TRIM56 [SIGNOR; PMID 34199813]
63. UBA52+UBE2R2 complex activates TRIM56 [SIGNOR; PMID 34199813]
64. UBA52+UBE2S complex activates TRIM56 [SIGNOR; PMID 34199813]
65. UBA52+UBE2T complex activates TRIM56 [SIGNOR; PMID 34199813]
66. UBA52+UBE2U complex activates TRIM56 [SIGNOR; PMID 34199813]
67. UBA52+UBE2V1 complex activates TRIM56 [SIGNOR; PMID 34199813]
68. UBA52+UBE2V2 complex activates TRIM56 [SIGNOR; PMID 34199813]
69. UBA52+UBE2W complex activates TRIM56 [SIGNOR; PMID 34199813]
70. UBA52+UBE2Z complex activates TRIM56 [SIGNOR; PMID 34199813]
71. UBB+UBE2A complex activates TRIM56 [SIGNOR; PMID 34199813]
72. UBB+UBE2B complex activates TRIM56 [SIGNOR; PMID 34199813]
73. UBB+UBE2C complex activates TRIM56 [SIGNOR; PMID 34199813]
74. UBB+UBE2D1 complex activates TRIM56 [SIGNOR; PMID 34199813]
75. UBB+UBE2D2 complex activates TRIM56 [SIGNOR; PMID 34199813]
76. UBB+UBE2D3 complex activates TRIM56 [SIGNOR; PMID 34199813]
77. UBB+UBE2D4 complex activates TRIM56 [SIGNOR; PMID 34199813]
78. UBB+UBE2E1 complex activates TRIM56 [SIGNOR; PMID 34199813]
79. UBB+UBE2E2 complex activates TRIM56 [SIGNOR; PMID 34199813]
80. UBB+UBE2E3 complex activates TRIM56 [SIGNOR; PMID 34199813]
81. UBB+UBE2G1 complex activates TRIM56 [SIGNOR; PMID 34199813]
82. UBB+UBE2G2 complex activates TRIM56 [SIGNOR; PMID 34199813]
83. UBB+UBE2H complex activates TRIM56 [SIGNOR; PMID 34199813]
84. UBB+UBE2I complex activates TRIM56 [SIGNOR; PMID 34199813]
85. UBB+UBE2J1 complex activates TRIM56 [SIGNOR; PMID 34199813]
86. UBB+UBE2J2 complex activates TRIM56 [SIGNOR; PMID 34199813]
87. UBB+UBE2K complex activates TRIM56 [SIGNOR; PMID 34199813]
88. UBB+UBE2L3 complex activates TRIM56 [SIGNOR; PMID 34199813]
89. UBB+UBE2L5 complex activates TRIM56 [SIGNOR; PMID 34199813]
90. UBB+UBE2L6 complex activates TRIM56 [SIGNOR; PMID 34199813]
91. UBB+UBE2M complex activates TRIM56 [SIGNOR; PMID 34199813]
92. UBB+UBE2N complex activates TRIM56 [SIGNOR; PMID 34199813]
93. UBB+UBE2NL complex activates TRIM56 [SIGNOR; PMID 34199813]
94. UBB+UBE2Q1 complex activates TRIM56 [SIGNOR; PMID 34199813]
95. UBB+UBE2Q2 complex activates TRIM56 [SIGNOR; PMID 34199813]
96. UBB+UBE2R2 complex activates TRIM56 [SIGNOR; PMID 34199813]
97. UBB+UBE2S complex activates TRIM56 [SIGNOR; PMID 34199813]
98. UBB+UBE2T complex activates TRIM56 [SIGNOR; PMID 34199813]
99. UBB+UBE2U complex activates TRIM56 [SIGNOR; PMID 34199813]
100. UBB+UBE2V1 complex activates TRIM56 [SIGNOR; PMID 34199813]
101. UBB+UBE2V2 complex activates TRIM56 [SIGNOR; PMID 34199813]
102. UBB+UBE2W complex activates TRIM56 [SIGNOR; PMID 34199813]
103. UBB+UBE2Z complex activates TRIM56 [SIGNOR; PMID 34199813]
104. UBC+UBE2A complex activates TRIM56 [SIGNOR; PMID 34199813]
105. UBC+UBE2B complex activates TRIM56 [SIGNOR; PMID 34199813]
106. UBC+UBE2C complex activates TRIM56 [SIGNOR; PMID 34199813]
107. UBC+UBE2D1 complex activates TRIM56 [SIGNOR; PMID 34199813]
108. UBC+UBE2D2 complex activates TRIM56 [SIGNOR; PMID 34199813]
109. UBC+UBE2D3 complex activates TRIM56 [SIGNOR; PMID 34199813]
110. UBC+UBE2D4 complex activates TRIM56 [SIGNOR; PMID 34199813]
111. UBC+UBE2E1 complex activates TRIM56 [SIGNOR; PMID 34199813]
112. UBC+UBE2E2 complex activates TRIM56 [SIGNOR; PMID 34199813]
113. UBC+UBE2E3 complex activates TRIM56 [SIGNOR; PMID 34199813]
114. UBC+UBE2G1 complex activates TRIM56 [SIGNOR; PMID 34199813]
115. UBC+UBE2G2 complex activates TRIM56 [SIGNOR; PMID 34199813]
116. UBC+UBE2H complex activates TRIM56 [SIGNOR; PMID 34199813]
117. UBC+UBE2I complex activates TRIM56 [SIGNOR; PMID 34199813]
118. UBC+UBE2J1 complex activates TRIM56 [SIGNOR; PMID 34199813]
119. UBC+UBE2J2 complex activates TRIM56 [SIGNOR; PMID 34199813]
120. UBC+UBE2K complex activates TRIM56 [SIGNOR; PMID 34199813]
121. UBC+UBE2L3 complex activates TRIM56 [SIGNOR; PMID 34199813]
122. UBC+UBE2L5 complex activates TRIM56 [SIGNOR; PMID 34199813]
123. UBC+UBE2L6 complex activates TRIM56 [SIGNOR; PMID 34199813]
124. UBC+UBE2M complex activates TRIM56 [SIGNOR; PMID 34199813]
125. UBC+UBE2N complex activates TRIM56 [SIGNOR; PMID 34199813]
126. UBC+UBE2NL complex activates TRIM56 [SIGNOR; PMID 34199813]
127. UBC+UBE2Q1 complex activates TRIM56 [SIGNOR; PMID 34199813]
128. UBC+UBE2Q2 complex activates TRIM56 [SIGNOR; PMID 34199813]
129. UBC+UBE2R2 complex activates TRIM56 [SIGNOR; PMID 34199813]
130. UBC+UBE2S complex activates TRIM56 [SIGNOR; PMID 34199813]
131. UBC+UBE2T complex activates TRIM56 [SIGNOR; PMID 34199813]
132. UBC+UBE2U complex activates TRIM56 [SIGNOR; PMID 34199813]
133. UBC+UBE2V1 complex activates TRIM56 [SIGNOR; PMID 34199813]
134. UBC+UBE2V2 complex activates TRIM56 [SIGNOR; PMID 34199813]
135. UBC+UBE2W complex activates TRIM56 [SIGNOR; PMID 34199813]
136. UBC+UBE2Z complex activates TRIM56 [SIGNOR; PMID 34199813]
137. Signalling regulators without a cited paper, each acts on TRIM56: TBK1 [PhosphoSite]
138. AR (Androgen receptor) regulates transcription of TRIM56 [HTRIdb; PMID 20610535]
139. Phosphorylation at Thr442 by TBK1 [PhosphoSite]
140. Binding partners, no direction known: CNBP [HINT, SPIKE; PMID 17353931, 33961781, 17145710]

Intercellular roles and location: intracellular